MNXR157081: Exchange reaction of pravastatin glucuronide in hepatic vein

Reaction: Pravastatin glucuronide (MNXM744871) [side 1] = Pravastatin glucuronide (MNXM744871) [side 2]
Mass and charge balanced. Transport between compartments.
Compounds:
- Pravastatin glucuronide (MNXM744871; biggM:pvsgluc), C29H43NaO13, charge 0, SMILES CCC(C)C(=O)OC1CC(OC2OC(C(=O)O)C(O)C(O)C2O)C=C2C=CC(C)C(CCC(O)CC(O)CC(=O)O[Na])C21

The same reaction in each source database:
- BiGG EX_pvsgluc_e (Exchange reaction of pravastatin glucuronide in hepatic vein): Pravastatin glucuronide [model boundary] = Pravastatin glucuronide [extracellular]
- BiGG PVSGLUCitr: Pravastatin glucuronide [cytosol] = Pravastatin glucuronide [endoplasmic reticulum]
- BiGG PVSGLUCtev (Exit of pravastatin glucuronide into hepatic vein): Pravastatin glucuronide [extracellular] = Pravastatin glucuronide [cytosol]
